PIL1, Pil1p (Saccharomyces cerevisiae S288c)

Lipid-related gene in the LIPID MAPS Proteome Database (LMP007317). Gene ID 852977. UniProt P53252.

Synonyms: -
Function: Negative regulator of cell wall integrity (CWI) in unstressed cells, probably by inhibiting protein kinase PKH1/PHK2 activity and regulating their downstream CWI pathways PKC1-MAP kinase pathway and protein kinase YPK1 pathway. Activity may be regulated by the transient increase of sphingolipid long chain bases (LCBs) during heat stress
Function: Negative regulator of cell wall integrity (CWI) in unstressed cells, probably by inhibiting protein kinase PKH1/PHK2 activity and regulating their downstream CWI pathways PKC1-MAP kinase pathway and protein kinase YPK1 pathway. Activity may be regulated by the transient increase of sphingolipid long chain bases (LCBs) during heat stress. {ECO:0000269 PubMed:15016821}.
Ptm: Phosphorylated by PKH1 and PKH2. Phosphorylation is inhibited by sphingolipid long chain bases (LCBs). {ECO:0000269 PubMed:15016821, ECO:0000269 PubMed:15665377, ECO:0000269 PubMed:17330950, ECO:0000269 PubMed:17761666, ECO:0000269 PubMed:18407956, ECO:0000269 PubMed:19779198}.
Subcellular Location: Lipid droplet .
Subcellular Location: Lipid droplet {ECO:0000269 PubMed:14562095}.
GO function: lipid binding (IDA)
GO process: eisosome assembly (IMP); endocytosis (IMP); negative regulation of protein kinase activity (IMP); protein localization (IMP); response to heat (IMP)
GO component: eisosome (IDA); lipid particle (IEA)
Domains: PIL1/LSP1